GDI1 (GDP dissociation inhibitor 1)
Signalling relations curated in SPIKE. Organism: Homo sapiens.

- Interacts with: SPOP (Y2H) [PMID 17145710, 17353931]; FBXO11 (Y2H) [PMID 17145710, 17353931]; YWHAZ [PMID 15161933]; RAC2 (IP) [PMID 16713569]; RHOH (IP) [PMID 16713569]; GNL1 (Y2H) [PMID 18255255]; CDC42 (IP) [PMID 16713569]; HLA-B (Y2H) [PMID 17145710, 17353931]; FTSJ1 (Y2H) [PMID 17145710, 17353931]; UBQLN4 (IP) [PMID 16713569]; RABAC1 (IP) [PMID 16713569]; RAB24 (IP) [PMID 20562859]; RAB1B (IP) [PMID 16713569]